A KEGG ortholog group

[Pathways]
- Inflammatory mediator regulation of TRP channels (map04750)

[Functional classification]
- KEGG Orthology (KO) > Brite Hierarchies > Protein families: signaling and cellular processes > Ion channels
- Ion channels > Ligand-gated channels > Acid-sensing ion channel (ASIC)

Name of this ortholog: acid-sensing ion channel 4
KEGG ortholog K04831
Symbol: ASIC4, ACCN4, BNAC4

[Genes in model organisms]
- Homo sapiens (human): ASIC4
- Mus musculus (house mouse): Asic4
- Rattus norvegicus (rat): Asic4
- Danio rerio (zebrafish): asic4b, asic4a

[Cross-references]
- GO: 0044736
- TC: 1.A.6.1.6 1.A.6.1.7

[References]
- Grunder S et al. A new member of acid-sensing ion channels from pituitary gland. Neuroreport 11:1607-11 (2000) doi:10.1097/00001756-200006050-00003
